Enzyme: CDK5
Species: Rattus norvegicus
Database: iPTMnet
Note: the organism is that of the substrates

Substrates (phosphorylation sites) (5):
- App (amyloid beta precursor protein): T743 (UniProt); PMID 10936190
- Dnm1 (dynamin 1): S774 (UniProt); PMID 12855954
- Kcnb1 (potassium voltage-gated channel subfamily B member 1): S520 (UniProt); S607 (UniProt); S655 (UniProt); S804 (UniProt); PMID 16917065
- Mef2a (myocyte enhancer factor 2a): S400 (UniProt); PMID 16484498
- Sipa1l1 (signal-induced proliferation-associated 1 like 1): S1367 (UniProt); PMID 18498738
